Organism: Homo sapiens

Regulation collected from pathway and interaction resources:
- MYC (Myc proto-oncogene protein) activates [this gene product] [SPIKE; PMID 17093053]
- Signalling regulators without a cited paper, each acts on [this gene product]: ATM [SPIKE]
- Binding partners, no direction known: TP63 [HINT, HPRD, Lit-BM-17, SPIKE; PMID 12692135, 20085233]

Intercellular roles and location: intracellular

Target: HNRNPAB
Identifier: Q99729
Protein name: Heterogeneous nuclear ribonucleoprotein A/B